L-arginine degradation XIV (oxidative Stickland reaction)

Organisms with evidence: Mycoplasmoides pneumoniae M129, Giardia duodenalis, Halobacterium salinarum, Arabidopsis thaliana, Homo sapiens, Sulfolobus acidocaldarius, Escherichia coli str. K-12 substr. MG1655, Saccharomyces cerevisiae, Bacillus subtilis, Acetoanaerobium sticklandii, Staphylococcus aureus
Source: MetaCyc
The source copy stores no step order; order and directions below are inferred from shared metabolites.

Identifier: PWY-6344
Synonyms: L-arginine fermentation
Pathway class: L-arginine Degradation; Stickland Fermentation (Oxidative Branch)
Expected taxonomic range: Thermotogae; Actinobacteria; Bacillota

Reactions in order:
1. L-arginine + H2O => L-citrulline + ammonium (EC 3.5.3.6; ARGININE-DEIMINASE-RXN)
   enzyme: arginine deiminase, gene not recorded
   enzyme: arginine deiminase [Mycoplasma pneumoniae], encoded by arcA (MPN_560)
   enzyme: arginine deiminase, gene not recorded; inhibited by Zn2+, Cd2+, Pb2+, L-ornithine (competitive)
   enzyme: arginine deiminase [Giardia intestinalis], encoded by 3527597 (Q27657)
   enzyme: arginine deiminase, gene not recorded (protein ArcA); activated by AMP; inhibited by Ag+, L-ornithine (allosteric), N-ethylmaleimide, carbamoyl phosphate (allosteric), Hg2+
   enzyme: arginine deiminase [Halobacterium salinarum], encoded by arcA
2. H+ + L-citrulline + phosphate <=> L-ornithine + carbamoyl phosphate (EC 2.1.3.3; ORNCARBAMTRANSFER-RXN)
   enzyme: ornithine carbamoyltransferase [Arabidopsis thaliana], encoded by OTC (At1g75330)
   enzyme: ornithine carbamoyltransferase [Homo sapiens], encoded by OTC (P00480); activated by 2-mercaptoethanol; inhibited by Zn2+, L-norvaline (competitive), L-dithiothreitol; located in cytoplasm, mitochondrial lumen, mitochondrion
   enzyme: L-ornithine carbamoyltransferase [Sulfolobus acidocaldarius], encoded by argF (Saci_1408)
   enzyme: ornithine carbamoyltransferase, catabolic [Halobacterium salinarum], encoded by arcB (VNG_6315G); activated by L-arginine; inhibited by GTP, phosphate, AMP, ADP, ATP, CTP, UTP; located in cytosol
   enzyme: ornithine carbamoyltransferase, gene not recorded
   enzyme: ornithine carbamoyltransferase [Escherichia coli], encoded by argI (b4254); inhibited by L-norvaline, a sulfhydryl reagent, Zn2+ (competitive), phosphate, N-δ-(phosphonoacetyl)-L-ornithine; located in cytosol
   enzyme: ornithine carbamoyltransferase, catabolic [Mycoplasma pneumoniae], encoded by arcB (MPN_306); located in cytosol
   enzyme: ornithine carbamoyltransferase [Escherichia coli], encoded by argF (b0273); inhibited by N-δ-(phosphonoacetyl)-L-ornithine, a sulfhydryl reagent, Zn2+ (competitive); located in cytosol
   enzyme: ornithine carbamoyltransferase [Saccharomyces cerevisiae], encoded by ARG3 (YJL088W)
   enzyme: ornithine carbamoyltransferase, catabolic [Bacillus subtilis], encoded by argF; located in cytosol
3. L-ornithine <=> D-ornithine (EC 5.1.1.10, 5.1.1.12; ORNITHINE-RACEMASE-RXN)
   enzyme: ornithine racemase [[Clostridium] sticklandii], encoded by orr (CLOST_1288); cofactors: pyridoxal 5'-phosphate
   enzyme: ornithine racemase [Staphylococcus aureus], encoded by sfnaC (Q2FW73)
4. D-ornithine <=> (2R,4S)-2, 4-diaminopentanoate (EC 5.4.3.5; ORNMUTST-RXN)
   enzyme: D-ornithine aminomutase [[Clostridium] sticklandii], encoded by oraE (CLOST_1290) + oraS (CLOST_1291); cofactors: adenosylcobalamin, pyridoxal 5'-phosphate; inhibited by L-ornithine, iodoacetate, p-chloromercuribenzoate, isoniazid, L-lysine, hydroxylamine, L-β-lysine, N-ethylmaleimide, oxygen
5. (2R,4S)-2, 4-diaminopentanoate + H2O + NAD+ => (2R)-2-amino-4-oxopentanoate + ammonia + NADH + 2 H+ (EC 1.4.1.26; RXN-18499)
   enzyme: 2,4-diaminopentanoate dehydrogenase, gene not recorded
6. coenzyme A + (2R)-2-amino-4-oxopentanoate => acetyl-CoA + D-alanine (EC 2.3.1.263; AKPTHIOL-RXN)
   enzyme: 2-amino-4-oxopentanoate thiolase [[Clostridium] sticklandii], encoded by ortB (DIG-28672_35) + ortA (DIG-28672_34); cofactors: pyridoxal 5'-phosphate; inhibited by D-alanine, acetyl-CoA, L-alanine, N-ethylmaleimide, p-chloromercuribenzoate

Genes (13): arcA, 3527597, OTC, argF, arcB, argI, ARG3, orr, sfnaC, oraE, oraS, ortB, ortA
